EC 2.4.1.135: galactosylgalactosylxylosylprotein 3-beta-glucuronosyltransferase (BRENDA) (part 1 of 2)
Reaction: UDP-glucuronate + 3-beta-D-galactosyl-4-beta-D-galactosyl-O-beta-D-xylosylprotein = UDP + 3-beta-D-glucuronosyl-3-beta-D-galactosyl-4-beta-D-galactosyl-O-beta-D-xylosylprotein
Class: Transferases > Glycosyltransferases > Hexosyltransferases
Synonyms: beta-1,3-glucuronyltransferase 1, beta1,3-glucuronosyltransferase I, beta1,3-glucuronosyltransferase-I, beta1,3-glucuronyltransferase I, galactose beta1,3 glucuronosyl transferase-I, galactose beta1,3-glucuronosyltransferase-I, Galbeta1,3-glucuronosyltransferase, GlcAT-1, GlcAT-I, GlcAT-P, GlcATI, GlcUAT-I, glucuronosyltransferase I, glucuronyltransferase-I, glycosaminoglycan glucuronyltransferase I, glycosyltransferases GlcAT1, UDP-GlcUA:Gal Beta-1,3-Gal-R glucuronyltransferase, UDP-GlcUA:glycoprotein beta-1,3-glucuronyltransferase, UDP-glucuronic acid:Galbeta1,3Gal-R glucuronsyltransferase
BRENDA pathways: sulfated glycosaminoglycan metabolism
KEGG pathways: Glycosaminoglycan biosynthesis - chondroitin sulfate / dermatan sulfate; Glycosaminoglycan biosynthesis - heparan sulfate / heparin
MetaCyc pathways: glycosaminoglycan-protein linkage region biosynthesis

Protein:
- Gallus gallus, Mus musculus, Homo sapiens, Cricetulus griseus, Rattus norvegicus [Helting 1969, Helting 1972, Pedersen 2002, Tone 1999, Pedersen 2000, Ouzzine 2000, Negishi 2003, Wei 2004, Lattard 2006, Fondeur-Gelinotte 2006, Hiyama 2009, Hiyama 2010, Venkatesan 2011, Gogate 2011]
- gene B3GAT3; Eisenia andrei [Mikami 2015]
- mutant lacking glucuronosyltransferase I; Cricetulus griseus [Bai 1999]
- truncated, expression in COS-1 cell, a soluble form of GlcAT-I generated by replacing the first 43 amino acids of GlcAT-I with a cleavable insulin signal sequence and a protein A IgG-binding domain; Homo sapiens [Tone 2008]
- B3GAT1 (Q9P2W7); Homo sapiens [Kitagawa 2001, Ouzzine 2002, Gulberti 2003]
- B3GAT3 (O94766); Homo sapiens [Kitagawa 1998, Gulberti 2005]
- B3GAT3 (Q9WU47); Cricetulus griseus [Wei 1999]
- GlcAT-P (M9NE76); Drosophila melanogaster [Itoh 2018]

Natural substrates and products:
- central enzyme in the initial steps of proteoglycan synthesis; Homo sapiens [Pedersen 2000]
- enzyme is involved in heparan sulfate and chondroitin sulfate biosynthesis; Homo sapiens [Pedersen 2002]
- enzyme plays a key role in proteoglycan biosynthesis by catalyzing the transfer of glucuronic acid onto the trisaccharide-protein linkage structure Galbeta(1-3)Galbeta(1-4)Xyl-O-Ser, a prerequisite step for polymerization of glycosaminoglycan chains; Homo sapiens [Ouzzine 2002]
- expressed in Pichia pastoris; Homo sapiens [Ouzzine 2000]
- mutant lacking glucuronosyltransferase I fails to make both heparan sulfate and chondroitin sulfate; Cricetulus griseus [Bai 1999]
- the enzyme forms the glycosaminoglycan-protein linkage region, GlcAbeta(1-3)Galbeta(1-3)Galbeta(1-4)Xylbeta1-O-Ser, of the proteoglycans; Homo sapiens [Kitagawa 1998]
- the enzyme is involved in the biosynthesis of the glycosaminoglycan-protein linkage region of proteoglycans; Homo sapiens [Tone 1999]
- the enzyme is responsible for the complementation of the glycosaminoglycan primer sequence; Homo sapiens [Gulberti 2005]
- UDP-alpha-D-glucuronate + [protein]-3-O-(beta-D-galactosyl-(1->3)-beta-D-galactosyl-(1->4)-beta-D-xylosyl)-L-serine -> UDP + [protein]-3-O-(beta-D-GlcA-(1->3)-beta-D-Gal-(1->3)-beta-D-Gal-(1->4)-beta-D-Xyl)-L-serine; Drosophila melanogaster [Itoh 2018]
- UDP-glucuronate + 3-beta-D-galactosyl-4-beta-D-galactosyl-O-beta-D-xylosylprotein -> UDP + 3-beta-D-glucuronosyl-3-beta-D-galactosyl-4-beta-D-galactosyl-O-beta-D-xylosylprotein (plays a key role in glycosaminoglycan biosynthesis); Homo sapiens [Fondeur-Gelinotte 2006]
- UDP-glucuronate + Galbeta(1-3)Galbeta(1-4)Xyl -> UDP + GlcAbeta(1-3)-Galbeta(1-3)Galbeta(1-4)Xyl (high expression of the GlcAT-I gene renders the cells capable of synthesizing the HNK-1 epitope); Homo sapiens [Tone 1999]
- UDP-glucuronate + Galbeta(1-3)Galbeta(1-4)Xyl-1-O-Ser -> UDP + GlcAbeta(1-3)Galbeta(1-3)Galbeta(1-4)Xyl-1-O-Ser; Rattus norvegicus [Hiyama 2009, Hiyama 2010]
- UDPglucuronate + 3-beta-D-galactosyl-4-beta-D-galactosyl-O-beta-D-xylosylprotein -> ? (involved in the biosynthesis of the heparin-polypeptide linkage region); Mus musculus [Helting 1972]
- UDPglucuronate + 3-beta-D-galactosyl-4-beta-D-galactosyl-O-beta-D-xylosylprotein -> ? (involved in the biosynthesis of the polysaccharide-protein-linkage region of proteochondroitin sulfate); Gallus gallus [Helting 1969]

Substrates and products:
- analysis of glycan structure by mass spectrometry. Activity analysis of enzyme splicing variants, overview; Drosophila melanogaster [Itoh 2018]
- galactosyl-beta-1,4-galactose is a less effective acceptor substrate; Gallus gallus [Helting 1969]
- galactosyl-beta-1,4-xylose, galactosyl-beta-1,4-glucose is a less effective acceptor substrate; Mus musculus [Helting 1972]
- galactosyl-beta-1,6-galactose is a less effective acceptor substrate; Gallus gallus, Mus musculus [Helting 1969, Helting 1972]
- negligible activity with Galbeta(1-3)galbeta1-O-benzyl, galbeta(1-4)GlcNAc and galbeta(1-4)Glc; Homo sapiens [Tone 1999]
- no activity with Galalpha-O-p-nitrophenol, Galbeta-O-p-nitrophenol, Galalpha-O-a-naphthol, GalNAcalpha-O-p-nitrophenol, GalNAcbeta-O-p-nitrophenol; Cricetulus griseus [Wei 1999]
- no activity with wild-type enzyme: UDP-Glc, IDP-Gal, UDP-Man and UDP-GlcNAc; Homo sapiens [Ouzzine 2002]
- no substrate Gal(6-O-sufate)beta(1-3)Galbeta(1-4)Xyl(2-O-phosphate)beta1-O-Ser; Homo sapiens [Tone 2008]
- no substrate Gal(6-O-sufate)beta(1-3)Galbeta(1-4)Xylbeta1-O-Ser; Homo sapiens [Tone 2008]
- the uridine diphosphate binding region plays an important role in enzyme activity of the enzyme; Eisenia andrei [Mikami 2015]
- Galbeta(1-3)Gal(6-O-sulfate)beta(1-4)Xyl(2-O-phosphate)beta1-O-Ser + UDP-GlcUA -> GlcUAbeta(1-3)Galbeta(1-3)Gal(6-O-sulfate)beta(1-4)Xyl(2-O-phosphate)beta1-O-Ser + UDP; Homo sapiens [Tone 2008]
- Galbeta(1-3)Gal(6-O-sulfate)beta(1-4)Xylbeta1-O-Ser + UDP-GlcUA -> GlcUAbeta(1-3)Galbeta(1-3)Gal(6-O-sulfate)beta(1-4)Xylbeta1-O-Ser + UDP; Homo sapiens [Tone 2008]
- Galbeta(1-3)Galbeta(1-4)Xyl(2-O-phosphate)beta1-O-Ser + UDP-GlcUA -> GlcUAbeta(1-3)Galbeta(1-3)Galbeta(1-4)Xyl(2-O-phosphate)beta1-O-Ser + UDP; Homo sapiens [Tone 2008]
- Galbeta(1-3)Galbeta(1-4)Xylbeta1-O-Ser + UDP-GlcUA -> GlcUAbeta(1-3)Galbeta(1-3)Galbeta(1-4)Xylbeta1-O-Ser + UDP; Homo sapiens [Tone 2008]
- UDP-alpha-D-glucuronate + Galbeta1,3Galbeta-O-naphthalenemethanol -> ?; Cricetulus griseus [Wei 1999]
- UDP-alpha-D-glucuronate + Galbeta1,3GalNAcbeta-O-naphthalenemethanol -> ?; Cricetulus griseus [Wei 1999]
- UDP-Gal + Galbeta(1-3)Gal -> Galbeta(1-3)Galbeta(1-3)Gal + UDP (no activity with wild-type enzyme, weak activity with mutant enzyme H308R); Homo sapiens [Ouzzine 2002]
- UDP-galacturonic acid + Galbeta(1-3)Gal -> Galbeta(1-3)Galbeta(1-3)Gal + UDP; Homo sapiens [Ouzzine 2002]
- UDP-GlcNAc + Galbeta(1-3)Gal -> GlcNAcbeta(1-3)Galbeta(1-3)Gal + UDP (no activity with wild-type enzyme, activity with mutant enzyme H308R is nearly equal to activity with UDP-Glc); Homo sapiens [Ouzzine 2002]
- UDP-glucose + galactosyl-1,3-thiogalactose -> ?; Homo sapiens [Ouzzine 2002]
- UDP-glucuronate + 3-beta-D-galactosyl-4-beta-D-galactosyl-O-beta-D-xylosylprotein -> UDP + 3-beta-D-glucuronosyl-3-beta-D-galactosyl-4-beta-D-galactosyl-O-beta-D-xylosylprotein; Eisenia andrei [Mikami 2015]
- UDP-glucuronate + Galbeta(1-3)Gal -> GlcAbeta(1-3)Galbeta(1-3)Gal + UDP; Homo sapiens [Ouzzine 2002]
- UDP-glucuronate + Galbeta(1-3)Gal(6-sulfate)beta1-O-methoxyphenyl -> UDP + ?; Homo sapiens [Gulberti 2005]
- UDP-glucuronate + Galbeta(1-3)Gal-O-benzyl -> UDP + ? (best substrate); Cricetulus griseus [Wei 1999]
- UDP-glucuronate + Galbeta(1-3)Gal-O-naphthalenemethanol -> UDP + ? (best substrate); Cricetulus griseus [Wei 1999]
- UDP-glucuronate + Galbeta(1-3)Galbeta(1-4)Xyl -> UDP + GlcAbeta(1-3)-Galbeta(1-3)Galbeta(1-4)Xyl; Homo sapiens [Tone 1999]
- UDP-glucuronate + Galbeta(1-3)Galbeta1-O-methoxyphenyl -> UDP + ?; Homo sapiens [Gulberti 2005]
- UDP-glucuronate + Galbeta(1-3)GlcNAcalpha-O-benzyl -> UDP + ?; Cricetulus griseus [Wei 1999]
- UDP-glucuronate + Galbeta(1-3)GlcNAcalpha-O-naphthalenemethanol -> UDP + ?; Cricetulus griseus [Wei 1999]
- UDP-glucuronate + Galbeta(1-3)GlcNAcbeta-O-naphthalenemethanol -> UDP + ?; Cricetulus griseus [Wei 1999]
- UDP-glucuronate + Galbeta(1-4)Glcbeta-O-naphthalenemethanol -> UDP + ?; Cricetulus griseus [Wei 1999]
- UDP-glucuronate + Galbeta(1-4)GlcNAcbeta-O-naphthalenemethanol -> UDP + ?; Cricetulus griseus [Wei 1999]
- UDP-glucuronate + Galbeta-O-1-naphthol -> UDP + GlcAbeta(1-3)Galbeta-O-1-naphthol; Cricetulus griseus [Wei 1999]
- UDP-glucuronate + Galbeta-O-2-naphthol -> UDP + GlcAbeta(1-3)Galbeta-O-2-naphthol; Cricetulus griseus [Wei 1999]
- UDP-glucuronate + Galbeta1-3Gal -> UDP + Galbeta1-3Galbeta1-3Gal (the enzyme exhibits a strict selectivity towards Galbeta1-3Gal structures); Homo sapiens [Lattard 2006]
- UDP-Man + Galbeta(1-3)Gal -> Manbeta(1-3)Galbeta(1-3)Gal + UDP (no activity with wild-type enzyme, efficient reaction with mutant enzyme H308R); Homo sapiens [Ouzzine 2002]
- UDPglucuronate + 3-beta-D-galactosyl-D-galactose -> UDP + 3-beta-D-glucuronosyl-3-beta-D-galactosyl-D-galactose; Mus musculus [Helting 1972]
- UDPglucuronate + 3-beta-D-galactosyl-D-galactose -> UDP + 3-beta-D-glucuronosyl-3-beta-D-galactosyl-D-galactose (transfer to non-reducing terminal); Gallus gallus [Helting 1969]
- UDPglucuronate + 3-beta-D-galactosyl-D-galactosyl-4-xylose -> UDP + 3-beta-D-glucuronosyl-3-beta-D-galactosyl-D-galactosyl-4-xylose; Gallus gallus [Helting 1969]
- UDPglucuronate + 3-beta-D-galactosyl-D-galactosyl-4-xylosylserine -> UDP + 3-beta-D-glucuronosyl-3-beta-D-galactosyl-D-galactosyl-4-xylosylserine; Gallus gallus [Helting 1969]

Metals and ions:
- Co2+ (stimulation at 10 mM is 25% of the stimulation with Mn2+. No further activation when the concentration is increased up to 50 mM); Homo sapiens [Gulberti 2003]
- Cu2+ (divalent cations essential, 2.7% as effective as Mn2+); Homo sapiens [Tone 1999]
- Mg2+ (divalent cations essential, 5.5% as effective as Mn2+); Homo sapiens [Tone 1999]
- Mg2+ (stimulation at 10 mM is 50% of the stimulation with Mn2+. No further activation when the concentration is increased up to 50 mM); Homo sapiens [Gulberti 2003]
- Mn2+ (0.1-10 mM strongly inactivates. No further activation when the concentration is increased up to 50 mM. Not only essential for GlcAT-I activity but also required for cosubstrate binding. The Asp194-Asp195-Asp196 motif is a major element of the UDP/Mn2+ binding site); Homo sapiens [Gulberti 2003]
- Mn2+ (15 mM); Gallus gallus [Helting 1969]
- Mn2+ (20 mM); Mus musculus [Helting 1972]
- Mn2+ (divalent cations essential, Mn2+ exhibits highest activity, optimal concentration: 2 mM); Homo sapiens [Tone 1999]
- Mn2+ (required); Gallus gallus, Mus musculus [Helting 1969, Helting 1972]
- Mn2+ (the DXD motif provides the key binding element for the catalytic metal. The octahedral coordinated Mn2+-atoms form interactions with the last D of the DxD motif and the alpha and beta phosphates of the UDP); Homo sapiens [Negishi 2003]
- Zn2+ (stimulation at 10 mM is 50% of the stimulation with Mn2+. No further activation when the concentration is increased up to 50 mM); Homo sapiens [Gulberti 2003]

Inhibitors (-):
- no inhibition by chondroitin 6-sulfate trisaccharides or pentasaccharides containing N-acetylglucosamine 6-sulfate at their non-reducing termini; Gallus gallus [Helting 1969]
- 2,3-Butanedione (irreversible. UDP-glucuronic acid protects, no protection by UDP-glucose. Activity of H308R towards UDP-glucose is unaffected by the reagent); Homo sapiens [Ouzzine 2002]
- 3-O-beta-D-Galactosyl-galactose (with 3-galactosyl-4-galactosyl-xylose as substrate); Gallus gallus [Helting 1969]
- N-Phenylmaleimide; Homo sapiens [Ouzzine 2000]

KM:
- 0.00025 mM for UDPglucuronate; Mus musculus [Helting 1972]
- 0.0091 mM for 3-beta-galactosyl-galactose; Mus musculus [Helting 1972]
- 0.025 mM for Galbeta(1-3)Galbeta(1-4)Xyl(2-O-phosphate)beta1-O-Ser (pH 6.5, 2 mM MnCl2, 37°C); Homo sapiens [Tone 2008]
- 0.0293 mM for UDPglucuronate; Homo sapiens [Tone 1999]
- 0.035 mM for Galbeta(1-3)Gal(6-O-sulfate)beta(1-4)Xyl(2-O-phosphate)beta1-O-Ser (pH 6.5, 2 mM MnCl2, 37°C); Homo sapiens [Tone 2008]
- 0.04 mM for UDP-glucuronate (37°C, pH 6.5, mutant enzyme R310Q); Homo sapiens [Fondeur-Gelinotte 2006]
- 0.046 mM for Galbeta(1-3)Galbeta(1-4)Xylbeta1-O-Ser (pH 6.5, 2 mM MnCl2, 37°C); Homo sapiens [Tone 2008]
- 0.049 mM for Galbeta(1-3)Gal(6-O-sulfate)beta(1-4)Xylbeta1-O-Ser (pH 6.5, 2 mM MnCl2, 37°C); Homo sapiens [Tone 2008]
- 0.0499 mM for UDP-GlcA (pH 5.0, 37°C, mutant enzyme H308R); Homo sapiens [Ouzzine 2002]
- 0.059 mM for UDP-GlcA (pH 5.0, 37°C, wild-type enzyme); Homo sapiens [Ouzzine 2002]
- 0.06 mM for UDP-glucuronate (37°C, pH 6.5, mutant enzyme R310K); Homo sapiens [Fondeur-Gelinotte 2006]
- 0.06 mM for UDP-glucuronate (37°C, pH 6.5, wild-type enzyme); Homo sapiens [Fondeur-Gelinotte 2006]
- 0.074 mM for UDP-Man (pH 5.0, 37°C, mutant enzyme H308R); Homo sapiens [Ouzzine 2002]
- 0.0804 mM for Galbeta(1-3)Galbeta(1-4)Xyl; Homo sapiens [Tone 1999]
- 0.09489 mM for UDPglucuronate (wild-type enzyme); Homo sapiens [Ouzzine 2000]
- 0.108 mM for UDP-GlcNAc (pH 5.0, 37°C, mutant enzyme H308R); Homo sapiens [Ouzzine 2002]
- 0.14 mM for UDP-glucuronate (37°C, pH 6.5, mutant enzyme Y84H); Homo sapiens [Fondeur-Gelinotte 2006]
- 0.18 mM for UDP-glucuronate (37°C, pH 6.5, mutant enzyme Y84F); Homo sapiens [Fondeur-Gelinotte 2006]
- 0.19 mM for UDP-glucuronate (37°C, pH 6.5, mutant enzyme D113E); Homo sapiens [Fondeur-Gelinotte 2006]
- 0.21 mM for UDP-glucuronate (37°C, pH 6.5, mutant enzyme R310A); Homo sapiens [Fondeur-Gelinotte 2006]
- 0.233 mM for UDP-glucose (pH 5.0, 37°C, mutant enzyme H308R); Homo sapiens [Ouzzine 2002]
- 0.287 mM for UDPglucuronate (mutant enzyme C33A); Homo sapiens [Ouzzine 2000]
- 0.6 mM for UDP-glucuronate (37°C, pH 6.5); Homo sapiens [Lattard 2006]
- 0.67 mM for Galbeta1,3Galbeta-O-naphthalenemethanol (pH 6.5, 37°C); Cricetulus griseus [Wei 1999]
- 0.76 mM for UDP-glucuronate (37°C, pH 6.5, mutant enzyme D113N); Homo sapiens [Fondeur-Gelinotte 2006]
- 1.27 mM for UDP-glucuronate (37°C, pH 6.5, mutant enzyme R161K); Homo sapiens [Fondeur-Gelinotte 2006]
- 1.8 mM for Galbeta1,4GlcNAcbeta-O-naphthalenemethanol (pH 6.5, 37°C); Cricetulus griseus [Wei 1999]
- 2.9 mM for Galbeta1,3GlcNAcbeta-O-naphthalenemethanol (pH 6.5, 37°C); Cricetulus griseus [Wei 1999]
- 3.2 mM for Galbeta1,3GalNAcbeta-O-naphthalenemethanol (pH 6.5, 37°C); Cricetulus griseus [Wei 1999]
- 4.48 mM for Galbeta1-3Gal (37°C, pH 6.5); Homo sapiens [Lattard 2006]

Specific activity:
- 1.5 µmol/min/mg; Homo sapiens [Lattard 2006]

Function:
- gene B3GAT3 is a unigene, pathway enrichment analysis of assembled unigenes, overview. Identification of markers of NK cells. Enzyme structure modelling using the structure of human GlcAT-P as a template; Eisenia andrei [Mikami 2015]
- malfunction (dGlcAT-P null mutants larvae show lower expression of glucuronylated T antigen on the muscles and at neuromuscular junctions (NMJs). Mislocalization of NMJ boutons and a partial loss of the basement membrane components collagen IV (Col IV) and nidogen (Ndg) at the muscle 6/7 boundary are observed. The phenotypes correlate to previously described phenotypes in dC1GalT1 mutant larvae. dGlcAT-P null mutants exhibit fewer NMJ branches on muscles 6/7 compared to wild-type. Basement membranes that lack Col IV and Ndg are significantly deformed. The loss of dGlcAT-P expression causes ultrastructural defects in NMJ boutons. Genetic interaction between dGlcAT-P and dC1GalT1 is determined. Phenotypes of dGlcAT-P mutants, detailed overview); Drosophila melanogaster [Itoh 2018]
- metabolism (genetic interaction between dGlcAT-P and dC1GalT1 (EC 2.4.1.122), and glucuronylated T antigen, rather than unmodified T antigen, contributes to precise localization of NMJ boutons and normal formation of basement membranes on muscles 6/7. Glucuronylated core 1 glycans synthesized by dGlcAT-P are key modulators of neuromuscular junction (NMJ) bouton localization, basement membrane formation, and NMJ arborization on larval muscles. In Drosophila, three major mucin-type O-glycan structures, i.e. Tn antigen (GalNAcalpha1-Ser/Thr), unmodified T antigen (core 1 or Galbeta1-3GalNAcalpha1-Ser/Thr), and glucuronylated T antigen (glucuronylated core 1 or GlcAbeta1-3Galbeta1-3GalNAcalpha1-Ser/Thr), have been reported. And three Drosophila beta1,3-glucuronyltransferases (dGlcATs), dGlcAT-I (DmGlcAT-I), dGlcAT-S (DmGlcAT-BSI), and dGlcAT-P (DmGlcAT-BSII), have been reported in Drosophila. Both dGlcAT-P and dGlcAT-S can transfer GlcA to T antigen in vitro, whereas only dGlcAT-P modifies T antigen in S2 cells); Drosophila melanogaster [Itoh 2018]
- metabolism (the enzyme is a key regulator and rate-limiting enzyme for the synthesis of GAG chains); Rattus norvegicus [Venkatesan 2011]
- physiological function (the enzyme mediates a glucuronyl transfer reaction during the biosynthesis of the carbohydrate epitope HNK-1, human natural killer-1, also known as CD57, a marker of NK cells); Eisenia andrei [Mikami 2015]
- physiological function (the major components of basement membrane are proteins modified by glycans. In Drosophila, glucuronylation of T antigen is predominantly carried out by Drosophila beta1,3-glucuronyltransferase-P (dGlcAT-P). T antigen formation occurs mainly due to the activity of Drosophila C1GalT1 orthologue); Drosophila melanogaster [Itoh 2018]

Expression:
- down-regulated (GlcAT-I promoter activity is suppressed by co-expression of calcineurin and nuclear factors of activated T cells 2, 3, and 4, treatment with WP631 at 50-100 nM completely abolishes ionomycin-mediated induction in GlcAT-I-D reporter activity as well as suppressing basal promoter activity); Rattus norvegicus [Hiyama 2009]
- up-regulated (the enzyme is upregulated 3fold by 5 ng/ml transforming growth factor-beta1. Enzyme expression is increased in idiopathic pulmonary fibrosis, fibrotic rat lungs, and fibrotic lung fibroblasts); Rattus norvegicus [Venkatesan 2011]
- up-regulated (treatment with 0.001 mM ionomycin for 24 h results in increased GlcAT-I expression, ionomycin mediated induction of GlcAT-I promoter activity requires TonEBP binding to TonE, calcium regulates GlcAT-I expression in cells of the nucleus pulposus); Rattus norvegicus [Hiyama 2009]
- up-regulated (treatment with both BMP-2 (200 ng/ml) and TGFbeta (10 ng/ml) for 24 h results in increased GlcAT-I mRNA levels in nucleus pulposus cells, however, simultaneous treatment of nucleus pulposus cells with TGFbeta and BMP-2 does not synergize GlcAT-I mRNA expression. GlcAT-I regulation is mediated through transcription factors AP1, Sp1, and TonEBP (NFAT5). Treatment with MAPK inhibitors blocks BMP-2 and TGFbeta induced GlcAT-I expression. p38delta is important in GlcAT-I activation); Rattus norvegicus [Hiyama 2010]
- up-regulated (under hypoxic conditions (1% O2) there is an increase in enzyme expression both in nucleus pulposus cells and in N1511 chondrocytes. Suppression of hypoxia-inducible factor-1alpha and hypoxia-inducible factor-2alpha induces enzyme promoter activity and expression only in nucleus pulposus cells); Rattus norvegicus [Gogate 2011]

Localisation:
- immunohistochemic analysis; Drosophila melanogaster [Itoh 2018]
- basement membrane (a specialized extracellular matrix that underlies the epithelium and surrounds other tissues, including muscles, fat, and nerve fibers); Drosophila melanogaster [Itoh 2018]
- membrane; Homo sapiens [Lattard 2006]
- membrane (bound); Gallus gallus, Mus musculus [Helting 1969, Helting 1972]
- microsome; Mus musculus [Helting 1972]
- neuromuscular junction (NMJ); Drosophila melanogaster [Itoh 2018]

Source tissue:
- barely detectable in spleen; Cricetulus griseus [Wei 1999]
- immunohistochemic analysis; Drosophila melanogaster [Itoh 2018]
- brain; Cricetulus griseus [Wei 1999]
- cartilage; Gallus gallus [Helting 1969]
- CHO cell; Cricetulus griseus [Wei 1999, Wei 2004]
- chondrocyte; Rattus norvegicus [Gogate 2011]
- embryo; Drosophila melanogaster [Itoh 2018]
- heart; Cricetulus griseus [Wei 1999]
- hemocyte; Drosophila melanogaster [Itoh 2018]
- kidney; Cricetulus griseus [Wei 1999]
- larva; Drosophila melanogaster [Itoh 2018]
- liver; Cricetulus griseus [Wei 1999]
- lung; Cricetulus griseus, Rattus norvegicus [Wei 1999, Venkatesan 2011]
- lung fibroblast; Rattus norvegicus [Venkatesan 2011]
- mastocytoma cell; Mus musculus [Helting 1972]
- muscle fibre; Drosophila melanogaster [Itoh 2018]
- N-1511 cell; Rattus norvegicus [Gogate 2011]
- natural killer cell; Eisenia andrei [Mikami 2015]
- nucleus pulposus; Rattus norvegicus [Hiyama 2009, Hiyama 2010, Gogate 2011]
- placenta; Homo sapiens [Kitagawa 1998, Kitagawa 2001, Gulberti 2005]
- S2 cell; Drosophila melanogaster [Itoh 2018]
- skeletal muscle; Cricetulus griseus [Wei 1999]
- testis; Cricetulus griseus [Wei 1999]
- wing disc (larval); Drosophila melanogaster [Itoh 2018]

Post-translational modification:
- glycoprotein; Homo sapiens [Ouzzine 2000]

Variants:
- creation of dGlcAT-P null mutants, mutant larvae show lower expression of glucuronylated T antigen on the muscles and at NMJs. Mislocalization of neuromuscular junction (NMJ) boutons and a partial loss of the basement membrane components collagen IV (Col IV) and nidogen (Ndg) at the muscle 6/7 boundary are observed. Those two phenotypes are correlated and identical to previously described phenotypes in dC1GalT1 mutant larvae. In addition, dGlcAT-P null mutants exhibit fewer NMJ branches on muscles 6/7. Ultrastructural analysis reveals that basement membranes that lacks Col IV and Ndg are significantly deformed. The loss of dGlcAT-P expression causes ultrastructural defects in NMJ boutons; Drosophila melanogaster [Itoh 2018]
- C301A (mutant is not N-glycosylated, molecular weight is about 4000 Da less than that of the wild-type protein, enzyme is completely inactive); Homo sapiens [Ouzzine 2000]
- C33A (mutation abolishes the ability of the protein to form dimers); Homo sapiens [Ouzzine 2000]
- D113A (inactive mutant enzyme. Mutant enzyme is produced in a slightly lower amount compared with the wild-type enzyme); Homo sapiens [Fondeur-Gelinotte 2006]
- D113E (KM-value for UDP-glucuronate is 3.2fold higher than wild-type value); Homo sapiens [Fondeur-Gelinotte 2006]
- D113N (KM-value for UDP-glucuronate is 12.7fold higher than wild-type value); Homo sapiens [Fondeur-Gelinotte 2006]
- D194A (about 85% of wild-type activity); Homo sapiens [Gulberti 2003]
- D194A/D195A (inactive mutant protein); Homo sapiens [Gulberti 2003]
- D194A/D196A (inactive mutant protein); Homo sapiens [Gulberti 2003]
- D194E (about 85% of wild-type activity); Homo sapiens [Gulberti 2003]
- D195A (about 25% of wild-type activity); Homo sapiens [Gulberti 2003]
- D195A/D196A (inactive mutant protein); Homo sapiens [Gulberti 2003]
- D195E (about 30% of wild-type activity); Homo sapiens [Gulberti 2003]
- D196A (about 30% of wild-type activity); Homo sapiens [Gulberti 2003]
- D196E (about 25% of wild-type activity); Homo sapiens [Gulberti 2003]
- G222A (activity towards Galbeta(1-3)Galbeta1-O-methoxyphenyl is reduced 3.7fold and activity towards Galbeta(1-3)Gal(6-sulfate)beta1-O-methoxyphenyl is reduced 7.1fold); Homo sapiens [Gulberti 2005]
- G222A/G223A (nearly complete loss of activity towards Galbeta(1-3)Galbeta1-O-methoxyphenyl and Galbeta(1-3)Gal(6-sulfate)beta1-O-methoxyphenyl); Homo sapiens [Gulberti 2005]
- G223a (nearly complete loss of activity towards Galbeta(1-3)Galbeta1-O-methoxyphenyl and Galbeta(1-3)Gal(6-sulfate)beta1-O-methoxyphenyl); Homo sapiens [Gulberti 2005]
- H308A (mutation abrogates the activity towards UDP-GlcA); Homo sapiens [Ouzzine 2002]
- H308R (mutation induces a major change in specificity. In contrast to wild-type enzyme the mutant is able to efficiently transfer Glc from UDP-Glc onto acceptor substrate Galbeta(1-3)Gal. The mutant enzyme remains able to catalyze the transfer of GlcA from UDP-GlyA onto Galbeta(1-3)Gal. UDP-GlcNAc is used at about the same rate as UDP-Glc. UDP-Gal is a weak donor substrate. UDP-Man is efficiently used as cosubstrate. No activity with GDP-Man); Homo sapiens [Ouzzine 2002]
- H308R/R277A (mutant enzyme shows no activity with UDP-GlcA as donor substrate, mutant enzyme is active with UDP-Gly as donor); Homo sapiens [Ouzzine 2002]
- K317A (complete loss of activity towards Galbeta(1-3)Galbeta1-O-methoxyphenyl and Galbeta(1-3)Gal(6-sulfate)beta1-O-methoxyphenyl); Homo sapiens [Gulberti 2005]
- K317R (activity towards Galbeta(1-3)Galbeta1-O-methoxyphenyl is reduced 7.2fold and activity towards Galbeta(1-3)Gal(6-sulfate)beta1-O-methoxyphenyl is reduced 6.5fold); Homo sapiens [Gulberti 2005]
- Q318A (activity towards Galbeta(1-3)Galbeta1-O-methoxyphenyl is reduced 1.4fold and activity towards Galbeta(1-3)Gal(6-sulfate)beta1-O-methoxyphenyl is nearly identical to wild-type enzyme); Homo sapiens [Gulberti 2005]
- R156A (inactive mutant enzyme); Homo sapiens [Fondeur-Gelinotte 2006]
- R156K (inactive mutant enzyme); Homo sapiens [Fondeur-Gelinotte 2006]
- R161A (inactive mutant enzyme); Homo sapiens [Fondeur-Gelinotte 2006]
- R161K (KM-value for UDP-glucuronate is 21.2fold higher than wild-type value); Homo sapiens [Fondeur-Gelinotte 2006]
- R310A (KM-value for UDP-glucuronate is 3.5fold higher than wild-type value); Homo sapiens [Fondeur-Gelinotte 2006]
- R310K (KM-value for UDP-glucuronate is identical to wild-type value); Homo sapiens [Fondeur-Gelinotte 2006]
- R310Q (KM-value for UDP-glucuronate is 1.5fold lower than wild-type value); Homo sapiens [Fondeur-Gelinotte 2006]
- V111M (mutation renders glycosaminoglycan biosynthesis temperature-sensitive, greater synthesis at 33°C compared with 37°C); Cricetulus griseus [Wei 2004]
- W243A (inactive mutant protein); Homo sapiens [Gulberti 2005]
- W243F (activity towards Galbeta(1-3)Galbeta1-O-methoxyphenyl is reduced 12fold and activity towards Galbeta(1-3)Gal(6-sulfate)beta1-O-methoxyphenyl is reduced 29fold); Homo sapiens [Gulberti 2005]
- Y84A (inactive mutant enzyme, slightly less expressed than wild-type enzyme); Homo sapiens [Fondeur-Gelinotte 2006]
- Y84F (mutant enzyme shows 60% of wild-type activity. Mutant enzyme is produced at higher level than the wild-type protein. KM-value for UDP-glucuronate is 3fold higher than wild-type value); Homo sapiens [Fondeur-Gelinotte 2006]
- Y84H (mutant retains 21% of the activity with a KM value double that of the wild type. KM-value for UDP-glucuronate is 2.3fold higher than wild-type value); Homo sapiens [Fondeur-Gelinotte 2006]

References:
[Helting 1969] Helting, T.; Roden, L. Biosynthesis of chondroitin sulfate. II. Glucuronosyl transfer in the formation of the carbohydrate-protein linkage region (1969), J. Biol. Chem., 244, 2799-2805.
[Helting 1972] Helting, T. Biosynthesis of heparin. Solubilization and partial purification of uridine diphosphate glucuronic acid: acceptor glucuronosyltransferase from mouse mastocytoma (1972), J. Biol. Chem., 247, 4327-4332.
[Pedersen 2002] Pedersen, L.C.; Darden, T.A.; Negishi, M. Crystal structure of beta 1,3-glucuronyltransferase I in complex with active donor substrate UDP-GlcUA (2002), J. Biol. Chem., 277, 21869-21873.
[Tone 1999] Tone, Y.; Kitagawa, H.; Imiya, K.; Oka, S.; Kawasaki, T.; Sugahara, K. Characterization of recombinant human glucuronyltransferase I involved in the biosynthesis of the glycosaminoglycan-protein linkage region of proteoglycans (1999), FEBS Lett., 459, 415-420.
[Pedersen 2000] Pedersen, L.C.; Tsuchida, K.; Kitagawa, H.; Sugahara, K.; Darden, T.A.; Negishi, M. Heparan/chondroitin sulfate biosynthesis. Structure and mechanism of human glucuronyltransferase I (2000), J. Biol. Chem., 275, 34580-34585.
[Ouzzine 2000] Ouzzine, M.; Gulberti, S.; Netter, P.; Magdalou, J.; Fournel-Gigleux, S. Structure/function of the human Ga1beta1,3-glucuronosyltransferase. Dimerization and functional activity are mediated by two crucial cysteine residues (2000), J. Biol. Chem., 275, 28254-28260.
[Kitagawa 1998] Kitagawa, H.; Tone, Y.; Tamura, J.; Neumann, K.W.; Ogawa, T.; Oka, S.; Kawasaki, T.; Sugahara, K. Molecular cloning and expression of glucuronyltransferase I involved in the biosynthesis of the glycosaminoglycan-protein linkage region of proteoglycans (1998), J. Biol. Chem., 273, 6615-6618.
[Bai 1999] Bai, X.; Wei, G.; Sinha, A.; Esko, J.D. Chinese hamster ovary cell mutants defective in glycosaminoglycan assembly and glucuronosyltransferase I (1999), J. Biol. Chem., 274, 13017-13024.
[Negishi 2003] Negishi, M.; Dong, J.; Darden, T.A.; Pedersen, L.G.; Pedersen, L.C. Glucosaminylglycan biosynthesis: what we can learn from the X-ray crystal structures of glycosyltransferases GlcAT1 and EXTL2 (2003), Biochem. Biophys. Res. Commun., 303, 393-398.
[Kitagawa 2001] Kitagawa, H.; Taoka, M.; Tone, Y.; Sugahara, K. Human glycosaminoglycan glucuronyltransferase I gene and a related processed pseudogene: genomic structure, chromosomal mapping and characterization (2001), Biochem. J., 358, 539-546.
[Wei 1999] Wei, G.; Bai, X.; Sarkar, A.K.; Esko, J.D. Formation of HNK-1 determinants and the glycosaminoglycan tetrasaccharide linkage region by UDP-GlcUA:galactose beta1,3-glucuronosyltransferases (1999), J. Biol. Chem., 274, 7857-7864.
[Ouzzine 2002] Ouzzine, M.; Gulberti, S.; Levoin, N.; Netter, P.; Magdalou, J.; Fournel-Gigleux, S. The donor substrate specificity of the human beta1,3-glucuronosyltransferase I toward UDP-glucuronic acid is determined by two crucial histidine and arginine residues (2002), J. Biol. Chem., 277, 25439-25445.
[Gulberti 2003] Gulberti, S.; Fournel-Gigleux, S.; Mulliert, G.; Aubry, A.; Netter, P.; Magdalou, J.; Ouzzine, M. The functional glycosyltransferase signature sequence of the human beta 1,3-glucuronosyltransferase is a XDD motif (2003), J. Biol. Chem., 278, 32219-32226.
[Wei 2004] Wei, G.; Bai, X.; Esko, J.D. Temperature-sensitive glycosaminoglycan biosynthesis in a Chinese hamster ovary cell mutant containing a point mutation in glucuronyltransferase I (2004), J. Biol. Chem., 279, 5693-5698.
[Gulberti 2005] Gulberti, S.; Lattard, V.; Fondeur, M.; Jacquinet, J.C.; Mulliert, G.; Netter, P.; Magdalou, J.; Ouzzine, M.; Fournel-Gigleux, S. Phosphorylation and sulfation of oligosaccharide substrates critically influence the activity of human beta1,4-galactosyltransferase 7 (GalT-I) and beta1,3-glucuronosyltransferase I (GlcAT-I) involved in the biosynthesis of the glycosaminoglycan-protein linkage region of proteoglycans (2005), J. Biol. Chem., 280, 1417-1425.
[Lattard 2006] Lattard, V.; Fondeur-Gelinotte, M.; Gulberti, S.; Jacquinet, J.C.; Boudrant, J.; Netter, P.; Magdalou, J.; Ouzzine, M.; Fournel-Gigleux, S. Purification and characterization of a soluble form of the recombinant human galactose-beta1,3-glucuronosyltransferase I expressed in the yeast Pichia pastoris (2006), Protein Expr. Purif., 47, 137-143.
[Fondeur-Gelinotte 2006] Fondeur-Gelinotte, M.; Lattard, V.; Oriol, R.; Mollicone, R.; Jacquinet, J.C.; Mulliert, G.; Gulberti, S.; Netter, P.; Magdalou, J.; Ouzzine, M.; Fournel-Gigleux, S. Phylogenetic and mutational analyses reveal key residues for UDP-glucuronic acid binding and activity of beta1,3-glucuronosyltransferase I (GlcAT-I) (2006), Protein Sci., 15, 1667-1678.
[Tone 2008] Tone, Y.; Pedersen, L.C.; Yamamoto, T.; Izumikawa, T.; Kitagawa, H.; Nishihara, J.; Tamura, J.; Negishi, M.; Sugahara, K. 2-o-phosphorylation of xylose and 6-o-sulfation of galactose in the protein linkage region of glycosaminoglycans influence the glucuronyltransferase-I activity involved in the linkage region synthesis (2008), J. Biol. Chem., 283, 16801-16807.
[Hiyama 2009] Hiyama, A.; Gajghate, S.; Sakai, D.; Mochida, J.; Shapiro, I.M.; Risbud, M.V. Activation of TonEBP by calcium controls beta1,3-glucuronosyltransferase-I expression, a key regulator of glycosaminoglycan synthesis in cells of the intervertebral disc (2009), J. Biol. Chem., 284, 9824-9834.
[Hiyama 2010] Hiyama, A.; Gogate, S.S.; Gajghate, S.; Mochida, J.; Shapiro, I.M.; Risbud, M.V. BMP-2 and TGFbeta stimulate expression of beta1,3 glucuronosyl transferase-I (GlcAT-I) in nucleus pulposus cells through AP1, TonEBP and Sp1: Role of Map kinases (2010), J. Bone Miner. Res., 25, 1179-1190.
[Venkatesan 2011] Venkatesan, N.; Ouzzine, M.; Kolb, M.; Netter, P.; Ludwig, M.S. Increased deposition of chondroitin/dermatan sulfate glycosaminoglycan and upregulation of beta1,3-glucuronosyltransferase I in pulmonary fibrosis (2011), Am. J. Physiol. Lung Cell Mol. Physiol., 300, L191-L203.
[Gogate 2011] Gogate, S.S.; Nasser, R.; Shapiro, I.M.; Risbud, M.V. Hypoxic regulation of beta-1,3-glucuronyltransferase 1 expression in nucleus pulposus cells of the rat intervertebral disc: role of hypoxia-inducible factor proteins (2011), Arthritis Rheum., 63, 1950-1960.
[Mikami 2015] Mikami, Y.; Fukushima, A.; Kuwada-Kusunose, T.; Sakurai, T.; Kitano, T.; Komiyama, Y.; Iwase, T.; Komiyama, K. Whole transcriptome analysis using next-generation sequencing of sterile-cultured Eisenia andrei for immune system research (2015), PLoS ONE, 10, e0118587.
[Itoh 2018] Itoh, K.; Akimoto, Y.; Kondo, S.; Ichimiya, T.; Aoki, K.; Tiemeyer, M.; Nishihara, S. Glucuronylated core 1 glycans are required for precise localization of neuromuscular junctions and normal formation of basement membranes on Drosophila muscles (2018), Dev. Biol., 436, 108-124 .